MNXR207261: reaction in the MetaNetX namespace

Reaction: hydrogencarbonate (MNXM1094693) [side 1] + S-Glutathionyl-Ethacrynic-Acid (MNXM1372797) [side 1] + 20-hydroxy-(5Z,8Z,11Z,14Z)-eicosatetraenoate (MNXM732711) [side 2] = hydrogencarbonate (MNXM1094693) [side 2] + S-Glutathionyl-Ethacrynic-Acid (MNXM1372797) [side 2] + 20-hydroxy-(5Z,8Z,11Z,14Z)-eicosatetraenoate (MNXM732711) [side 1]
Mass and charge balanced. Transport between compartments.
Compounds:
- hydrogencarbonate (MNXM1094693; chebi:17544), CHO3, charge -1, SMILES [H]OC(=O)[O-]
- S-Glutathionyl-Ethacrynic-Acid (MNXM1372797; vmhM:HC02201), C23H25Cl2N3O9S, charge -1, SMILES C=C(CC)C(=O)C1=C(Cl)C(Cl)=C(OCC(=O)SC[C@H](N=C([O-])CCC(N)C([O])=O)C(O)=NCC(=O)O)C=C1
- 20-hydroxy-(5Z,8Z,11Z,14Z)-eicosatetraenoate (MNXM732711; chebi:76624), C20H31O3, charge -1, SMILES O=C([O-])CCC/C=C\C/C=C\C/C=C\C/C=C\CCCCCO

The same reaction in each source database:
- VMH r2238: Bicarbonate [cytosol] + S-Glutathionyl-Ethacrynic-Acid [cytosol] + w-hydroxyl arachidonic acid [extracellular] => Bicarbonate [extracellular] + S-Glutathionyl-Ethacrynic-Acid [extracellular] + w-hydroxyl arachidonic acid [cytosol]
